pyrimidine deoxyribonucleosides salvage

Organism: Arabidopsis thaliana
Source: AraCyc PMN 17

Steps:
1. H+ + H2O + 2'-deoxycytidine => 2'-deoxyuridine + ammonium (EC 3.5.4.5; CYTIDEAM-RXN)
   enzyme: cytidine deaminase, encoded by AT4G29610, AT4G29620, AT2G19570, AT4G29570, AT4G29600, AT4G29640, AT4G29580, AT4G29630, AT4G29650
2. 2'-deoxyuridine + ATP => H+ + dUMP + ADP (EC 2.7.1.145, 2.7.1.21; DURIDKI-RXN)
   enzyme: 2'-deoxyuridine kinase, encoded by AT5G23070; evidence: PMID 22897443. Note: The Arabidopsis thaliana genome contains two genes predicted to encode an enzyme similar to the mammalian cytosolic thymidine kinase", TK1a and TK1b. The amino acid identity between the two proteins is 62%, and the N-terminal of the TK1b protein is extended and contains a putative organelle localization signal. T-DNA insertion lines of TK1a and TK1b mutant genes had normal growth, but double mutants died at an early stage, indicating that the genes encode proteins that catalyze redundant reactions [PMID 22897443]. The two genes were subcloned as glutathione S–transferase-fusions, over-expressed in Escherichia coli and purified. The two enzymes have the same substrate specificity, and phosphorylated 2'-deoxyuridine, thymidine and the antiviral drug 3'-azido-3'-deoxythymidine [PMID 22897443].
   enzyme: 2'-deoxyuridine kinase, encoded by AT1G72040; evidence: PMID 18776467, 22897443. Note: The Arabidopsis thaliana genome contains a gene (DNK) predicted to encode an enzyme similar to the mammalian deoxycytidine kinase (DCK) and the mitochondrial thymidine kinase (TK2). Sequence analysis suggests that this plant enzyme could be a "living fossil" resembling the progenitor of several related mammalian enzymes. The gene was cloned and overexpressed in Escherichia coli, and the recombinant protein was purified. While the enzyme could not phosphorylate thymidine, it could phosphorylate 2'-deoxyadenosine, 2'-deoxyguanosine, 2'-deoxycytidine, and 2'-deoxyuridine. The enzyme has a substrate range almost as broad as the insect deoxynucleoside kinase (EC 2.7.1.145) [PMID 18776467]. In a subsequent study the recombinant enzyme was characterized for its kinetic parameters. It was shown that the Km for 2'-deoxyuridine was much higher (561 μM) than for the other three substrates (Kms in the range 14-26 μM) [PMID 22897443].
   enzyme: 2'-deoxyuridinee kinase, encoded by AT3G07800; evidence: PMID 22897443. Note: The Arabidopsis thaliana genome contains two genes predicted to encode an enzyme similar to the mammalian cytosolic thymidine kinase", TK1a and TK1b. The amino acid identity between the two proteins is 62%, and the N-terminal of the TK1b protein is extended and contains a putative organelle localization signal. T-DNA insertion lines of TK1a and TK1b mutant genes had normal growth, but double mutants died at an early stage, indicating that the genes encode proteins that catalyze redundant reactions [PMID 22897443]. The two genes were subcloned as glutathione S–transferase-fusions, over-expressed in Escherichia coli and purified. The two enzymes have the same substrate specificity, and phosphorylated 2'-deoxyuridine, thymidine and the antiviral drug 3'-azido-3'-deoxythymidine [PMID 22897443].
3. a 5,10-methylenetetrahydrofolate + dUMP => dTMP + a 7,8-dihydrofolate (EC 2.1.1.45; THYMIDYLATESYN-RXN)
   enzyme: thymidylate synthase, encoded by AT4G34570, AT2G21550, AT2G16370
4. thymidine + ATP => H+ + dTMP + ADP (EC 2.7.1.145, 2.7.1.21; THYKI-RXN)
   enzyme: deoxynucleoside kinase, encoded by AT3G26320, AT5G25180, AT3G26300, AT3G26330, AT3G53305, AT3G26290, AT2G02580, AT2G24180, AT3G26310, AT5G25140, AT5G57260
   enzyme: thymidine kinase, encoded by AT5G23070; evidence: PMID 22897443. Note: The Arabidopsis thaliana genome contains two genes predicted to encode an enzyme similar to the mammalian cytosolic thymidine kinase", TK1a and TK1b. The amino acid identity between the two proteins is 62%, and the N-terminal of the TK1b protein is extended and contains a putative organelle localization signal. T-DNA insertion lines of TK1a and TK1b mutant genes had normal growth, but double mutants died at an early stage, indicating that the genes encode proteins that catalyze redundant reactions [PMID 22897443]. The two genes were subcloned as glutathione S–transferase-fusions, over-expressed in Escherichia coli and purified. The two enzymes have the same substrate specificity, and phosphorylated 2'-deoxyuridine, thymidine and the antiviral drug 3'-azido-3'-deoxythymidine [PMID 22897443].
   enzyme: Cytochrome P450 71B12, encoded by AT5G25130
   enzyme: Cytochrome P450 71B11, encoded by AT5G25120
   enzyme: phosphotransferase, alcohol group as acceptor, encoded by AT1G72040; evidence: PMID 18776467, 22897443. Note: The Arabidopsis thaliana genome contains a gene (DNK) predicted to encode an enzyme similar to the mammalian deoxycytidine kinase (DCK) and the mitochondrial thymidine kinase (TK2). Sequence analysis suggests that this plant enzyme could be a "living fossil" resembling the progenitor of several related mammalian enzymes. The gene was cloned and overexpressed in Escherichia coli, and the recombinant protein was purified. While the enzyme could not phosphorylate thymidine, it could phosphorylate 2'-deoxyadenosine, 2'-deoxyguanosine, 2'-deoxycytidine, and 2'-deoxyuridine. The enzyme has a substrate range almost as broad as the insect deoxynucleoside kinase (EC 2.7.1.145) [PMID 18776467]. In a subsequent study the recombinant enzyme was characterized for its kinetic parameters. It was shown that the Km for 2'-deoxyuridine was much higher (561 μM) than for the other three substrates (Kms in the range 14-26 μM) [PMID 22897443].
   enzyme: Thymidine kinase a, encoded by AT3G07800; evidence: PMID 22897443. Note: The Arabidopsis thaliana genome contains two genes predicted to encode an enzyme similar to the mammalian cytosolic thymidine kinase", TK1a and TK1b. The amino acid identity between the two proteins is 62%, and the N-terminal of the TK1b protein is extended and contains a putative organelle localization signal. T-DNA insertion lines of TK1a and TK1b mutant genes had normal growth, but double mutants died at an early stage, indicating that the genes encode proteins that catalyze redundant reactions [PMID 22897443]. The two genes were subcloned as glutathione S–transferase-fusions, over-expressed in Escherichia coli and purified. The two enzymes have the same substrate specificity, and phosphorylated 2'-deoxyuridine, thymidine and the antiviral drug 3'-azido-3'-deoxythymidine [PMID 22897443].
5. 2'-deoxycytidine + a nucleoside triphosphate => dCMP + a nucleoside diphosphate + H+ (EC 2.7.1.74; DEOXYCYTIDINE-KINASE-RXN)
   enzyme: 2'-deoxycytidine kinase, encoded by AT1G72040; evidence: PMID 18776467, 22897443. Note: The Arabidopsis thaliana genome contains a gene (DNK) predicted to encode an enzyme similar to the mammalian deoxycytidine kinase (DCK) and the mitochondrial thymidine kinase (TK2). Sequence analysis suggests that this plant enzyme could be a "living fossil" resembling the progenitor of several related mammalian enzymes. The gene was cloned and overexpressed in Escherichia coli, and the recombinant protein was purified. While the enzyme could not phosphorylate thymidine, it could phosphorylate 2'-deoxyadenosine, 2'-deoxyguanosine, 2'-deoxycytidine, and 2'-deoxyuridine. The enzyme has a substrate range almost as broad as the insect deoxynucleoside kinase (EC 2.7.1.145) [PMID 18776467]. In a subsequent study the recombinant enzyme was characterized for its kinetic parameters. It was shown that the Km for 2'-deoxyuridine was much higher (561 μM) than for the other three substrates (Kms in the range 14-26 μM) [PMID 22897443].
   follows step 1

Genes (28): AT4G29610, AT4G29620, CDA1, AT4G29570, AT4G29600, AT4G29640, AT4G29580, AT4G29630, AT4G29650, TK1b, dNK, TK1a, THY-2, AT2G21550, THY-1, CYP71B36, CYP71B14, CYP71B34, CYP71B37, CYP71B12, CYP71B32, CYP71B26, CYP71B11, CYP71B9, CYP71B6, CYP71B35, CYP71B13, CYP71B10

Identifier: PWY-7199
Pathway class: Pyrimidine Nucleotide Salvage
Part of: superpathway of pyrimidine deoxyribonucleoside salvage
Linked pathways: dTMP -> pyrimidine deoxyribonucleotide phosphorylation; dCMP -> pyrimidine deoxyribonucleotide phosphorylation; thymidine -> transport; 2'-deoxycytidine -> transport
References: PMID 7494863, 19563437, 21828290, 3048401, 402352, 22897443

Summary:
Supporting evidence for this pathway in Arabidopsis thaliana col: This pathway is on the list of Accept-If-Predicted Pathways (AIPP) generated for the COMET project, which includes pathways that are present widely throughout the plant kingdom. The AIPP list contains pathways that are automatically accepted if they are predicted for any plant species database. However, AIPP pathways are not automatically imported into databases if they are not predicted by the Pathologic program. Summary from MetaCyc: General Background Deoxyribonucleotides are synthesised de novo at the diphosphate level through reduction of the 2’-hydroxyl group of the corresponding ribonucleotides (see pyrimidine deoxyribonucleotides de novo biosynthesis I). This reduction is mediated by the key enzyme ribonucleoside-diphosphate reductase. The de novo synthesis of ribonucleotides is very expensive, and organisms have adapted to salvage potential precursors from their environment. Since nucleotides can not be imported into the cell due to the negative charge of the phosphate groups, salvage is limited to free bases and nucleosides. Salvage is very important for many types of organisms and cells. It has been shown that in quiescent or terminally differentiated mammalian cells, resting in the G0 phase, ribonucleotide reductase is not produced due to a block during transcription and the cells rely on salvage for deoxyribonucleotides for DNA repair [PMID 3044582, 1696835]. Similarly, the salvage pathway is the sole provider of deoxyribonucleotides to be used in DNA repair or mitochondrial DNA replication in G1 cells. Studies with the plant Arabidopsis thaliana showed that uracil salvage is necessary for early development [PMID 19563437] and that uridine salvage plays a crucial role in photoassimilate allocation and partioning [PMID 21828290]. The deoxyribonucleosides enter through the cell membrane by facilitated diffusion via a low affinity, high capacity, non-concentrative nucleoside carrier protein with a wide specificity, possessed by almost all animal cells [PMID 3048401]. The next step in the salvage pathway is the phosphorylation of the nucleosides to monophosphates. Once phosphorylation occurs, the nucleotides are trapped intracellularly due to their negative charge. About This Pathway Deoxyribonucleoside kinases salvage deoxyribonucleosides by phosphorylating them at the 5' position. The key enzymes in the salvage of pyrimidine deoxyribonucleosides are thymidine kinase (EC 2.7.1.21) (which also phosphorylates deoxyuridine) and deoxycytidine kinase (EC 2.7.1.74). This salvage pathway is well characterized in bacteria [PMID 402352], mammals [PMID 7494863], and plants [PMID 22897443]. Mammalian cells contain both of these kinases. In humans deoxycytidine kinase is encoded by the HS08100 gene, while two isozymes, encoded by HS09657 and HS09420, catalyze thymidine kinase activity [PMID 6281270, 8380161]. Arabidopsis thaliana posseses two thymidine kinase genes (AT3G07800 and AT5G23070), and a broad substrate range phosphotransferase, alcohol group as acceptor encoded by a single AT1G72040 gene that can phosphorylate both 2'-deoxyuridine and 2'-deoxycytidine [PMID 22897443]. Most eubacteria also employ this salvage pathway. However, some organisms, including Escherichia coli and Salmonella enterica, lack the enzyme that phosphorylates deoxycytidine. The yeast Saccharomyces cerevisiae does not have any deoxyribonucleoside kinases, and thus does not possess this pathway. In addition to these two kinases, the pathway also shows how 2'-deoxycytidine can be salvaged for the synthesis of deoxythymidine nucleotides. This is enabled by deamination to 2'-deoxyuridine, followed by phosphorylation by thymidine kinase to form dUMP. The latter can be converted directly to dTMP by the action of thymidylate synthase (EC 2.1.1.45).
